Pathway figure: Metabolic pathway of isoniazid ()
Paper: Redox Imbalance and Oxidative DNA Damage During Isoniazid Treatment of HIV-Associated Tuberculosis: A Clinical and Translational Pharmacokinetic Study. Isaac Zentner, et al. Front Pharmacol. 2020;11:1103. PMC7406860, F1
Text mining of the figure suggests these Homo sapiens genes: CYP2E1, NAT2, SLC38A1, MPEG1, CDKN1A, TCEAL1, NSG1, H3P16, SLCO6A1, GSTK1, GSTA1, GSTA2, GSTA3, GSTA4, GSTA5, GSTM1, GSTM2, GSTM3, GSTM4, GSTM5, GSTO1, GSTO2, GSTP1, GSTT1, GSTT2, GSTZ1, GSTT2B

Caption: Metabolic pathway of isoniazid (). Reproduced with permission from Sotsuka T et al. Association of isoniazid-metabolizing enzyme genotypes and isoniazid-induced hepatotoxicity in tuberculosis patients. In Vivo 2011;25:803-12.
